RHEA:37067: tRNA-2-methylthio-N(6)-dimethylallyladenosine synthase (part 1 of 3)

Enzyme classification: EC 2.8.4.3, tRNA-2-methylthio-N(6)-dimethylallyladenosine synthase
Equation: N(6)-dimethylallyladenosine(37) in tRNA + (sulfur carrier)-SH + AH2 + 2 S-adenosyl-L-methionine = 2-methylsulfanyl-N(6)-dimethylallyladenosine(37) in tRNA + (sulfur carrier)-H + 5'-deoxyadenosine + L-methionine + A + S-adenosyl-L-homocysteine + 2 H(+)
Left side:
- N(6)-dimethylallyladenosine(37) in tRNA: GENERIC:10375; reactive part N(6)-(3-methylbut-2-en-1-yl)-adenosine 5'-phosphate residue (CHEBI:74415, position 37)
- (sulfur carrier)-SH: GENERIC:14737; reactive part thiol group (CHEBI:29917)
- AH2 [hydrogen donor]: CHEBI:17499; formula H2R, charge 0; SMILES [H]*[H]
- 2 x S-adenosyl-L-methionine [S-adenosyl-L-methionine zwitterion]: CHEBI:59789; formula C15H23N6O5S, charge 1; SMILES C[S+](CC[C@H]([NH3+])C(=O)[O-])C[C@H]1O[C@@H](n2cnc3c(N)ncnc32)[C@H](O)[C@@H]1O
Right side:
- 2-methylsulfanyl-N(6)-dimethylallyladenosine(37) in tRNA: GENERIC:10376; reactive part N(6)-(3-methylbut-2-en-1-yl)-2-(methylsulfanyl)adenosine 5'-phosphate residue (CHEBI:74417, position 37)
- (sulfur carrier)-H: GENERIC:14739; reactive part H group (CHEBI:64428)
- 5'-deoxyadenosine: CHEBI:17319; formula C10H13N5O3, charge 0; SMILES C[C@H]1O[C@@H](n2cnc3c(N)ncnc32)[C@H](O)[C@@H]1O
- L-methionine [L-methionine zwitterion]: CHEBI:57844; formula C5H11NO2S, charge 0; SMILES CSCC[C@H]([NH3+])C(=O)[O-]
- A [hydrogen acceptor]: CHEBI:13193; formula R, charge 0; SMILES *
- S-adenosyl-L-homocysteine [S-adenosyl-L-homocysteine zwitterion]: CHEBI:57856; formula C14H20N6O5S, charge 0; SMILES Nc1ncnc2c1ncn2[C@@H]1O[C@H](CSCC[C@H]([NH3+])C(=O)[O-])[C@@H](O)[C@H]1O
- 2 x H(+) [hydron]: CHEBI:15378; formula H, charge 1; SMILES [H+]
Reaction SMILES (left to right): *O[C@H]1[C@@H](O)[C@H](N2C=NC3=C2N=CN=C3NCC=C(C)C)O[C@@H]1COP(*)(=O)[O-].*S[H].[H]*[H].C[S+](CC[C@H]([NH3+])C(=O)[O-])C[C@H]1O[C@@H](N2C=NC3=C2N=CN=C3N)[C@H](O)[C@@H]1O.C[S+](CC[C@H]([NH3+])C(=O)[O-])C[C@H]1O[C@@H](N2C=NC3=C2N=CN=C3N)[C@H](O)[C@@H]1O>>*O[C@H]1[C@@H](O)[C@H](N2C=NC3=C2N=C(SC)N=C3NCC=C(C)C)O[C@@H]1COP(*)(=O)[O-].*[H].C[C@H]1O[C@@H](N2C=NC3=C(N)N=CN=C32)[C@H](O)[C@@H]1O.CSCC[C@H]([NH3+])C(=O)[O-].*.NC1=NC=NC2=C1N=CN2[C@@H]1O[C@H](CSCC[C@H]([NH3+])C(=O)[O-])[C@@H](O)[C@H]1O.[H+].[H+]
Status: approved, chemically balanced.
Gene Ontology function: GO:0035597 tRNA-2-methylthio-N(6)-dimethylallyladenosine(37) synthase activity
Cross-references: EcoCyc RXN0-5063; MetaCyc RXN0-5063; KEGG R10645
Comment: Multi-step reaction: RHEA:36339 and RHEA:37063

Enzymes curated in Swiss-Prot (613 proteins, 612 organisms):
- Bacillus subtilis (strain 168): miaB, tRNA-2-methylthio-N(6)-dimethylallyladenosine synthase (O31778; physiological direction left-to-right; experimental; PMID:20472640)
- Thermotoga maritima (strain ATCC 43589 / DSM 3109 / JCM 10099 / NBRC 100826 / MSB8): miaB, tRNA-2-methylthio-N(6)-dimethylallyladenosine synthase (Q9WZC1; physiological direction left-to-right; experimental; PMID:12766153, PMID:15339930)
- Acaryochloris marina (strain MBIC 11017): miaB, tRNA-2-methylthio-N(6)-dimethylallyladenosine synthase (B0C0E2; by sequence model)
- Acetivibrio thermocellus (strain ATCC 27405 / DSM 1237 / JCM 9322 / NBRC 103400 / NCIMB 10682 / NRRL B-4536 / VPI 7372) (Clostridium thermocellum): miaB, tRNA-2-methylthio-N(6)-dimethylallyladenosine synthase (A3DDI9; by sequence model)
- Acidiphilium cryptum (strain JF-5): miaB, tRNA-2-methylthio-N(6)-dimethylallyladenosine synthase (A5FY82; by sequence model)
- Acidithiobacillus ferrooxidans (strain ATCC 23270 / DSM 14882 / CIP 104768 / NCIMB 8455) (Ferrobacillus ferrooxidans (strain ATCC 23270)): miaB, tRNA-2-methylthio-N(6)-dimethylallyladenosine synthase (B7J5B2; by sequence model)
- Acidithiobacillus ferrooxidans (strain ATCC 53993 / BNL-5-31) (Leptospirillum ferrooxidans (ATCC 53993)): miaB, tRNA-2-methylthio-N(6)-dimethylallyladenosine synthase (B5ENG4; by sequence model)
- Acidothermus cellulolyticus (strain ATCC 43068 / DSM 8971 / 11B): miaB, tRNA-2-methylthio-N(6)-dimethylallyladenosine synthase (A0LV00; by sequence model)
- Acidovorax sp. (strain JS42): miaB, tRNA-2-methylthio-N(6)-dimethylallyladenosine synthase (A1WBW2; by sequence model)
- Acinetobacter baumannii (strain AB0057): miaB, tRNA-2-methylthio-N(6)-dimethylallyladenosine synthase (B7I9D5; by sequence model)
- Acinetobacter baumannii (strain AB307-0294): miaB, tRNA-2-methylthio-N(6)-dimethylallyladenosine synthase (B7GW55; by sequence model)
- Acinetobacter baumannii (strain ACICU): miaB, tRNA-2-methylthio-N(6)-dimethylallyladenosine synthase (B2HZ55; by sequence model)
- Acinetobacter baumannii (strain AYE): miaB, tRNA-2-methylthio-N(6)-dimethylallyladenosine synthase (B0V6R4; by sequence model)
- Acinetobacter baumannii (strain SDF): miaB, tRNA-2-methylthio-N(6)-dimethylallyladenosine synthase (B0VQX2; by sequence model)
- Acinetobacter baylyi (strain ATCC 33305 / BD413 / ADP1): miaB, tRNA-2-methylthio-N(6)-dimethylallyladenosine synthase (Q6F7W8; by sequence model)
- Actinobacillus pleuropneumoniae serotype 3 (strain JL03): miaB, tRNA-2-methylthio-N(6)-dimethylallyladenosine synthase (B0BQR0; by sequence model)
- Actinobacillus pleuropneumoniae serotype 5b (strain L20): miaB, tRNA-2-methylthio-N(6)-dimethylallyladenosine synthase (A3N1X3; by sequence model)
- Actinobacillus pleuropneumoniae serotype 7 (strain AP76): miaB, tRNA-2-methylthio-N(6)-dimethylallyladenosine synthase (B3GYA4; by sequence model)
- Actinobacillus succinogenes (strain ATCC 55618 / DSM 22257 / CCUG 43843 / 130Z): miaB, tRNA-2-methylthio-N(6)-dimethylallyladenosine synthase (A6VQQ3; by sequence model)
- Aeromonas hydrophila subsp. hydrophila (strain ATCC 7966 / DSM 30187 / BCRC 13018 / CCUG 14551 / JCM 1027 / KCTC 2358 / NCIMB 9240 / NCTC 8049): miaB, tRNA-2-methylthio-N(6)-dimethylallyladenosine synthase (A0KN81; by sequence model)
- Aeromonas salmonicida (strain A449): miaB, tRNA-2-methylthio-N(6)-dimethylallyladenosine synthase (A4SJX4; by sequence model)
- Afipia carboxidovorans (strain ATCC 49405 / DSM 1227 / KCTC 32145 / OM5) (Oligotropha carboxidovorans): miaB, tRNA-2-methylthio-N(6)-dimethylallyladenosine synthase (B6JCT6; by sequence model)
- Agrobacterium fabrum (strain C58 / ATCC 33970) (Agrobacterium tumefaciens (strain C58)): miaB, tRNA-2-methylthio-N(6)-dimethylallyladenosine synthase (Q7D1M2; by sequence model)
- Akkermansia muciniphila (strain ATCC BAA-835 / DSM 22959 / JCM 33894 / BCRC 81048 / CCUG 64013 / CIP 107961 / Muc): miaB, tRNA-2-methylthio-N(6)-dimethylallyladenosine synthase (B2UQE7; by sequence model)
- Albidiferax ferrireducens (strain ATCC BAA-621 / DSM 15236 / T118) (Rhodoferax ferrireducens): miaB, tRNA-2-methylthio-N(6)-dimethylallyladenosine synthase (Q21T29; by sequence model)
- Alcanivorax borkumensis (strain ATCC 700651 / DSM 11573 / NCIMB 13689 / SK2): miaB, tRNA-2-methylthio-N(6)-dimethylallyladenosine synthase (Q0VN66; by sequence model)
- Aliarcobacter butzleri (strain RM4018) (Arcobacter butzleri): miaB, tRNA-2-methylthio-N(6)-dimethylallyladenosine synthase (A8ERE9; by sequence model)
- Aliivibrio fischeri (strain ATCC 700601 / ES114) (Vibrio fischeri): miaB, tRNA-2-methylthio-N(6)-dimethylallyladenosine synthase (Q5E6U2; by sequence model)
- Aliivibrio fischeri (strain MJ11) (Vibrio fischeri): miaB, tRNA-2-methylthio-N(6)-dimethylallyladenosine synthase (B5FBL3; by sequence model)
- Aliivibrio salmonicida (strain LFI1238) (Vibrio salmonicida (strain LFI1238)): miaB, tRNA-2-methylthio-N(6)-dimethylallyladenosine synthase (B6EIN8; by sequence model)
- Alkalilimnicola ehrlichii (strain ATCC BAA-1101 / DSM 17681 / MLHE-1): miaB, tRNA-2-methylthio-N(6)-dimethylallyladenosine synthase (Q0ABN9; by sequence model)
- Alkaliphilus metalliredigens (strain QYMF): miaB, tRNA-2-methylthio-N(6)-dimethylallyladenosine synthase (A6TR80; by sequence model)
- Alkaliphilus oremlandii (strain OhILAs) (Clostridium oremlandii (strain OhILAs)): miaB, tRNA-2-methylthio-N(6)-dimethylallyladenosine synthase (A8MFD5; by sequence model)
- Alteromonas mediterranea (strain DSM 17117 / CIP 110805 / LMG 28347 / Deep ecotype): miaB, tRNA-2-methylthio-N(6)-dimethylallyladenosine synthase (B4S0R8; by sequence model)
- Amoebophilus asiaticus (strain 5a2): miaB, tRNA-2-methylthio-N(6)-dimethylallyladenosine synthase (B3ES11; by sequence model)
- Anaeromyxobacter dehalogenans (strain 2CP-C): miaB, tRNA-2-methylthio-N(6)-dimethylallyladenosine synthase (Q2IKE9; by sequence model)
- Anaeromyxobacter sp. (strain Fw109-5): miaB, tRNA-2-methylthio-N(6)-dimethylallyladenosine synthase (A7HAH8; by sequence model)
- Anaeromyxobacter sp. (strain K): miaB, tRNA-2-methylthio-N(6)-dimethylallyladenosine synthase (B4UK35; by sequence model)
- Anaplasma marginale (strain St. Maries): miaB, tRNA-2-methylthio-N(6)-dimethylallyladenosine synthase (Q5PB69; by sequence model)
- Anaplasma phagocytophilum (strain HZ): miaB, tRNA-2-methylthio-N(6)-dimethylallyladenosine synthase (Q2GJJ5; by sequence model)
- Anoxybacillus flavithermus (strain DSM 21510 / WK1): miaB, tRNA-2-methylthio-N(6)-dimethylallyladenosine synthase (B7GJM6; by sequence model)
- Aquifex aeolicus (strain VF5): miaB, tRNA-2-methylthio-N(6)-dimethylallyladenosine synthase (O66638; by sequence model)
- Aromatoleum aromaticum (strain DSM 19018 / LMG 30748 / EbN1) (Azoarcus sp. (strain EbN1)): miaB, tRNA-2-methylthio-N(6)-dimethylallyladenosine synthase (Q5P760; by sequence model)
- Arthrobacter sp. (strain FB24): miaB, tRNA-2-methylthio-N(6)-dimethylallyladenosine synthase (A0JUY6; by sequence model)
- Azoarcus olearius: miaB, tRNA-2-methylthio-N(6)-dimethylallyladenosine synthase (A1K3J0; by sequence model)
- Azobacteroides pseudotrichonymphae genomovar. CFP2: miaB, tRNA-2-methylthio-N(6)-dimethylallyladenosine synthase (B6YRD1; by sequence model)
- Azorhizobium caulinodans (strain ATCC 43989 / DSM 5975 / JCM 20966 / LMG 6465 / NBRC 14845 / NCIMB 13405 / ORS 571): miaB, tRNA-2-methylthio-N(6)-dimethylallyladenosine synthase (A8IG00; by sequence model)
- Bacillus anthracis: miaB, tRNA-2-methylthio-N(6)-dimethylallyladenosine synthase (Q81WR0; by sequence model)
- Bacillus cereus (strain AH187): miaB, tRNA-2-methylthio-N(6)-dimethylallyladenosine synthase (B7HLA6; by sequence model)
- Bacillus cereus (strain AH820): miaB, tRNA-2-methylthio-N(6)-dimethylallyladenosine synthase (B7JJ50; by sequence model)
- Bacillus cereus (strain ATCC 10987 / NRS 248): miaB, tRNA-2-methylthio-N(6)-dimethylallyladenosine synthase (Q732V4; by sequence model)
- Bacillus cereus (strain ATCC 14579 / DSM 31 / CCUG 7414 / JCM 2152 / NBRC 15305 / NCIMB 9373 / NCTC 2599 / NRRL B-3711): miaB, tRNA-2-methylthio-N(6)-dimethylallyladenosine synthase (Q812Y0; by sequence model)
- Bacillus cereus (strain B4264): miaB, tRNA-2-methylthio-N(6)-dimethylallyladenosine synthase (B7HDP7; by sequence model)
- Bacillus cereus (strain G9842): miaB, tRNA-2-methylthio-N(6)-dimethylallyladenosine synthase (B7ITM4; by sequence model)
- Bacillus cereus (strain ZK / E33L): miaB, tRNA-2-methylthio-N(6)-dimethylallyladenosine synthase (Q636Q4; by sequence model)
- Bacillus cytotoxicus (strain DSM 22905 / CIP 110041 / 391-98 / NVH 391-98): miaB, tRNA-2-methylthio-N(6)-dimethylallyladenosine synthase (A7GRA2; by sequence model)
- Bacillus licheniformis (strain ATCC 14580 / DSM 13 / JCM 2505 / CCUG 7422 / NBRC 12200 / NCIMB 9375 / NCTC 10341 / NRRL NRS-1264 / Gibson 46): miaB, tRNA-2-methylthio-N(6)-dimethylallyladenosine synthase (Q65JE5; by sequence model)
- Bacillus mycoides (strain KBAB4) (Bacillus weihenstephanensis): miaB, tRNA-2-methylthio-N(6)-dimethylallyladenosine synthase (A9VS16; by sequence model)
- Bacillus pumilus (strain SAFR-032): miaB, tRNA-2-methylthio-N(6)-dimethylallyladenosine synthase (A8FDH0; by sequence model)
- Bacillus thuringiensis (strain Al Hakam): miaB, tRNA-2-methylthio-N(6)-dimethylallyladenosine synthase (A0RHE4; by sequence model)
- Bacillus thuringiensis subsp. konkukian (strain 97-27): miaB, tRNA-2-methylthio-N(6)-dimethylallyladenosine synthase (Q6HF43; by sequence model)
- Bacillus velezensis (strain DSM 23117 / BGSC 10A6 / LMG 26770 / FZB42) (Bacillus amyloliquefaciens subsp. plantarum): miaB, tRNA-2-methylthio-N(6)-dimethylallyladenosine synthase (A7Z4X2; by sequence model)
- Bacteroides fragilis (strain ATCC 25285 / DSM 2151 / CCUG 4856 / JCM 11019 / LMG 10263 / NCTC 9343 / Onslow / VPI 2553 / EN-2): miaB, tRNA-2-methylthio-N(6)-dimethylallyladenosine synthase (Q5LJ70; by sequence model)
- Bacteroides fragilis (strain YCH46): miaB, tRNA-2-methylthio-N(6)-dimethylallyladenosine synthase (Q650P7; by sequence model)
- Bacteroides thetaiotaomicron (strain ATCC 29148 / DSM 2079 / JCM 5827 / CCUG 10774 / NCTC 10582 / VPI-5482 / E50): miaB, tRNA-2-methylthio-N(6)-dimethylallyladenosine synthase (Q8A2W0; by sequence model)
- Bartonella bacilliformis (strain ATCC 35685 / KC583 / Herrer 020/F12,63): miaB, tRNA-2-methylthio-N(6)-dimethylallyladenosine synthase (A1UU39; by sequence model)
- Bartonella henselae (strain ATCC 49882 / DSM 28221 / CCUG 30454 / Houston 1) (Rochalimaea henselae): miaB, tRNA-2-methylthio-N(6)-dimethylallyladenosine synthase (Q6G4V6; by sequence model)
- Bartonella quintana (strain Toulouse) (Rochalimaea quintana): miaB, tRNA-2-methylthio-N(6)-dimethylallyladenosine synthase (Q6G0N1; by sequence model)
- Bartonella tribocorum (strain DSM 28219 / CCUG 45778 / CIP 105476 / IBS 506): miaB, tRNA-2-methylthio-N(6)-dimethylallyladenosine synthase (A9IMW7; by sequence model)
- Baumannia cicadellinicola subsp. Homalodisca coagulata: miaB, tRNA-2-methylthio-N(6)-dimethylallyladenosine synthase (Q1LU21; by sequence model)
- Bdellovibrio bacteriovorus (strain ATCC 15356 / DSM 50701 / NCIMB 9529 / HD100): miaB, tRNA-2-methylthio-N(6)-dimethylallyladenosine synthase (Q6MLC6; by sequence model)
- Beijerinckia indica subsp. indica (strain ATCC 9039 / DSM 1715 / NCIMB 8712): miaB, tRNA-2-methylthio-N(6)-dimethylallyladenosine synthase (B2IIK5; by sequence model)
- Bifidobacterium adolescentis (strain ATCC 15703 / DSM 20083 / NCTC 11814 / E194a): miaB, tRNA-2-methylthio-N(6)-dimethylallyladenosine synthase (A1A280; by sequence model)
- Bifidobacterium longum (strain DJO10A): miaB, tRNA-2-methylthio-N(6)-dimethylallyladenosine synthase (B3DQX6; by sequence model)
- Bifidobacterium longum (strain NCC 2705): miaB, tRNA-2-methylthio-N(6)-dimethylallyladenosine synthase (Q8G4H4; by sequence model)
- Bifidobacterium longum subsp. infantis (strain ATCC 15697 / DSM 20088 / JCM 1222 / NCTC 11817 / S12): miaB, tRNA-2-methylthio-N(6)-dimethylallyladenosine synthase (B7GQG0; by sequence model)
- Bordetella avium (strain 197N): miaB, tRNA-2-methylthio-N(6)-dimethylallyladenosine synthase (Q2KWE0; by sequence model)
- Bordetella bronchiseptica (strain ATCC BAA-588 / NCTC 13252 / RB50) (Alcaligenes bronchisepticus): miaB, tRNA-2-methylthio-N(6)-dimethylallyladenosine synthase (Q7WMN3; by sequence model)
- Bordetella parapertussis (strain 12822 / ATCC BAA-587 / NCTC 13253): miaB, tRNA-2-methylthio-N(6)-dimethylallyladenosine synthase (Q7WB66; by sequence model)
- Bordetella pertussis (strain Tohama I / ATCC BAA-589 / NCTC 13251): miaB, tRNA-2-methylthio-N(6)-dimethylallyladenosine synthase (Q7VZ86; by sequence model)
- Bordetella petrii (strain ATCC BAA-461 / DSM 12804 / CCUG 43448 / CIP 107267 / Se-1111R): miaB, tRNA-2-methylthio-N(6)-dimethylallyladenosine synthase (A9HZZ2; by sequence model)
- Bradyrhizobium diazoefficiens (strain JCM 10833 / BCRC 13528 / IAM 13628 / NBRC 14792 / USDA 110): miaB, tRNA-2-methylthio-N(6)-dimethylallyladenosine synthase (Q89W97; by sequence model)
- Bradyrhizobium sp. (strain BTAi1 / ATCC BAA-1182): miaB, tRNA-2-methylthio-N(6)-dimethylallyladenosine synthase (A5E855; by sequence model)
- Bradyrhizobium sp. (strain ORS 278): miaB, tRNA-2-methylthio-N(6)-dimethylallyladenosine synthase (A4YJD7; by sequence model)
- Brucella abortus (strain 2308): miaB, tRNA-2-methylthio-N(6)-dimethylallyladenosine synthase (Q2YQS8; by sequence model)
- Brucella abortus (strain S19): miaB, tRNA-2-methylthio-N(6)-dimethylallyladenosine synthase (B2S9E5; by sequence model)
- Brucella abortus biovar 1 (strain 9-941): miaB, tRNA-2-methylthio-N(6)-dimethylallyladenosine synthase (Q57AB1; by sequence model)
- Brucella anthropi (strain ATCC 49188 / DSM 6882 / CCUG 24695 / JCM 21032 / LMG 3331 / NBRC 15819 / NCTC 12168 / Alc 37) (Ochrobactrum anthropi): miaB, tRNA-2-methylthio-N(6)-dimethylallyladenosine synthase (A6WWX6; by sequence model)
- Brucella canis (strain ATCC 23365 / NCTC 10854 / RM-666): miaB, tRNA-2-methylthio-N(6)-dimethylallyladenosine synthase (A9M9Y3; by sequence model)
- Brucella melitensis biotype 1 (strain ATCC 23456 / CCUG 17765 / NCTC 10094 / 16M): miaB, tRNA-2-methylthio-N(6)-dimethylallyladenosine synthase (Q8YEA2; by sequence model)
- Brucella ovis (strain ATCC 25840 / 63/290 / NCTC 10512): miaB, tRNA-2-methylthio-N(6)-dimethylallyladenosine synthase (A5VTA1; by sequence model)
- Brucella suis (strain ATCC 23445 / NCTC 10510): miaB, tRNA-2-methylthio-N(6)-dimethylallyladenosine synthase (B0CK00; by sequence model)
- Brucella suis biovar 1 (strain 1330): miaB, tRNA-2-methylthio-N(6)-dimethylallyladenosine synthase (Q8FXU4; by sequence model)
- Buchnera aphidicola subsp. Acyrthosiphon pisum (strain APS) (Acyrthosiphon pisum symbiotic bacterium): miaB, tRNA-2-methylthio-N(6)-dimethylallyladenosine synthase (P57516; by sequence model)
- Buchnera aphidicola subsp. Baizongia pistaciae (strain Bp): miaB, tRNA-2-methylthio-N(6)-dimethylallyladenosine synthase (Q89AC2; by sequence model)
- Buchnera aphidicola subsp. Cinara cedri (strain Cc): miaB, tRNA-2-methylthio-N(6)-dimethylallyladenosine synthase (Q057G5)
- Buchnera aphidicola subsp. Schizaphis graminum (strain Sg): miaB, tRNA-2-methylthio-N(6)-dimethylallyladenosine synthase (Q8K9C2; by sequence model)
- Burkholderia ambifaria (strain ATCC BAA-244 / DSM 16087 / CCUG 44356 / LMG 19182 / AMMD) (Burkholderia cepacia (strain AMMD)): miaB, tRNA-2-methylthio-N(6)-dimethylallyladenosine synthase (Q0BC21; by sequence model)
- Burkholderia ambifaria (strain MC40-6): miaB, tRNA-2-methylthio-N(6)-dimethylallyladenosine synthase (B1YWB9; by sequence model)
- Burkholderia cenocepacia (strain ATCC BAA-245 / DSM 16553 / LMG 16656 / NCTC 13227 / J2315 / CF5610) (Burkholderia cepacia (strain J2315)): miaB, tRNA-2-methylthio-N(6)-dimethylallyladenosine synthase (B4EBG2; by sequence model)
- Burkholderia cenocepacia (strain HI2424): miaB, tRNA-2-methylthio-N(6)-dimethylallyladenosine synthase (A0KAB6; by sequence model)
- Burkholderia lata (strain ATCC 17760 / DSM 23089 / LMG 22485 / NCIMB 9086 / R18194 / 383): miaB, tRNA-2-methylthio-N(6)-dimethylallyladenosine synthase (Q39D51; by sequence model)
- Burkholderia mallei (strain ATCC 23344): miaB, tRNA-2-methylthio-N(6)-dimethylallyladenosine synthase (Q62MK8; by sequence model)
- Burkholderia mallei (strain NCTC 10229): miaB, tRNA-2-methylthio-N(6)-dimethylallyladenosine synthase (A2S8Q1; by sequence model)
- Burkholderia mallei (strain NCTC 10247): miaB, tRNA-2-methylthio-N(6)-dimethylallyladenosine synthase (A3MNX8; by sequence model)
- Burkholderia mallei (strain SAVP1): miaB, tRNA-2-methylthio-N(6)-dimethylallyladenosine synthase (A1V713; by sequence model)
- Burkholderia multivorans (strain ATCC 17616 / 249): miaB, tRNA-2-methylthio-N(6)-dimethylallyladenosine synthase (A9AFF8; by sequence model)
- Burkholderia orbicola (strain AU 1054): miaB, tRNA-2-methylthio-N(6)-dimethylallyladenosine synthase (Q1BTS3; by sequence model)
- Burkholderia orbicola (strain MC0-3): miaB, tRNA-2-methylthio-N(6)-dimethylallyladenosine synthase (B1JY57; by sequence model)
- Burkholderia pseudomallei (strain 1106a): miaB, tRNA-2-methylthio-N(6)-dimethylallyladenosine synthase (A3NRN5; by sequence model)
- Burkholderia pseudomallei (strain 1710b): miaB, tRNA-2-methylthio-N(6)-dimethylallyladenosine synthase (Q3JVV1; by sequence model)
- Burkholderia pseudomallei (strain 668): miaB, tRNA-2-methylthio-N(6)-dimethylallyladenosine synthase (A3N5Z1; by sequence model)
- Burkholderia pseudomallei (strain K96243): miaB, tRNA-2-methylthio-N(6)-dimethylallyladenosine synthase (Q63X63; by sequence model)
- Burkholderia thailandensis (strain ATCC 700388 / DSM 13276 / CCUG 48851 / CIP 106301 / E264): miaB, tRNA-2-methylthio-N(6)-dimethylallyladenosine synthase (Q2T101; by sequence model)
- Burkholderia vietnamiensis (strain G4 / LMG 22486) (Burkholderia cepacia (strain R1808)): miaB, tRNA-2-methylthio-N(6)-dimethylallyladenosine synthase (A4JHN3; by sequence model)
- Caldanaerobacter subterraneus subsp. tengcongensis (strain DSM 15242 / JCM 11007 / NBRC 100824 / MB4) (Thermoanaerobacter tengcongensis): miaB, tRNA-2-methylthio-N(6)-dimethylallyladenosine synthase (Q8RA72; by sequence model)
- Caldicellulosiruptor saccharolyticus (strain ATCC 43494 / DSM 8903 / Tp8T 6331): miaB, tRNA-2-methylthio-N(6)-dimethylallyladenosine synthase (A4XL48; by sequence model)
- Campylobacter concisus (strain 13826): miaB, tRNA-2-methylthio-N(6)-dimethylallyladenosine synthase (A7ZE07; by sequence model)
- Campylobacter curvus (strain 525.92): miaB, tRNA-2-methylthio-N(6)-dimethylallyladenosine synthase (A7GZE1; by sequence model)
- Campylobacter fetus subsp. fetus (strain 82-40): miaB, tRNA-2-methylthio-N(6)-dimethylallyladenosine synthase (A0RQN5; by sequence model)
- Campylobacter hominis (strain ATCC BAA-381 / DSM 21671 / CCUG 45161 / LMG 19568 / NCTC 13146 / CH001A): miaB, tRNA-2-methylthio-N(6)-dimethylallyladenosine synthase (A7I0Q3; by sequence model)
- Campylobacter jejuni (strain RM1221): miaB, tRNA-2-methylthio-N(6)-dimethylallyladenosine synthase (Q5HW09; by sequence model)
- Campylobacter jejuni subsp. doylei (strain ATCC BAA-1458 / RM4099 / 269.97): miaB, tRNA-2-methylthio-N(6)-dimethylallyladenosine synthase (A7H4S5; by sequence model)
- Campylobacter jejuni subsp. jejuni serotype O:2 (strain ATCC 700819 / NCTC 11168): miaB, tRNA-2-methylthio-N(6)-dimethylallyladenosine synthase (Q0PB55; by sequence model)
- Campylobacter jejuni subsp. jejuni serotype O:23/36 (strain 81-176): miaB, tRNA-2-methylthio-N(6)-dimethylallyladenosine synthase (A1VYH4; by sequence model)
- Campylobacter jejuni subsp. jejuni serotype O:6 (strain 81116 / NCTC 11828): miaB, tRNA-2-methylthio-N(6)-dimethylallyladenosine synthase (A8FKP3; by sequence model)
- Carboxydothermus hydrogenoformans (strain ATCC BAA-161 / DSM 6008 / Z-2901): miaB, tRNA-2-methylthio-N(6)-dimethylallyladenosine synthase (Q3ACA4; by sequence model)
- Caulobacter sp. (strain K31): miaB, tRNA-2-methylthio-N(6)-dimethylallyladenosine synthase (B0T155; by sequence model)
- Cellvibrio japonicus (strain Ueda107) (Pseudomonas fluorescens subsp. cellulosa): miaB, tRNA-2-methylthio-N(6)-dimethylallyladenosine synthase (B3PER6; by sequence model)
- Cereibacter sphaeroides (strain ATCC 17023 / DSM 158 / JCM 6121 / CCUG 31486 / LMG 2827 / NBRC 12203 / NCIMB 8253 / ATH 2.4.1.) (Rhodobacter sphaeroides): miaB, tRNA-2-methylthio-N(6)-dimethylallyladenosine synthase (Q3IW81; by sequence model)
- Cereibacter sphaeroides (strain ATCC 17025 / ATH 2.4.3) (Rhodobacter sphaeroides): miaB, tRNA-2-methylthio-N(6)-dimethylallyladenosine synthase (A4WZB3; by sequence model)
- Cereibacter sphaeroides (strain ATCC 17029 / ATH 2.4.9) (Rhodobacter sphaeroides): miaB, tRNA-2-methylthio-N(6)-dimethylallyladenosine synthase (A3PPW5; by sequence model)
- Chelativorans sp. (strain BNC1): miaB, tRNA-2-methylthio-N(6)-dimethylallyladenosine synthase (Q11BD9; by sequence model)
- Chlorobaculum parvum (strain DSM 263 / NCIMB 8327) (Chlorobium vibrioforme subsp. thiosulfatophilum): miaB, tRNA-2-methylthio-N(6)-dimethylallyladenosine synthase (B3QR49; by sequence model)
- Chlorobaculum tepidum (strain ATCC 49652 / DSM 12025 / NBRC 103806 / TLS) (Chlorobium tepidum): miaB, tRNA-2-methylthio-N(6)-dimethylallyladenosine synthase (Q8KB05; by sequence model)
- Chlorobium chlorochromatii (strain CaD3): miaB, tRNA-2-methylthio-N(6)-dimethylallyladenosine synthase (Q3AU39; by sequence model)
- Chlorobium limicola (strain DSM 245 / NBRC 103803 / 6330): miaB, tRNA-2-methylthio-N(6)-dimethylallyladenosine synthase (B3EGT4; by sequence model)
- Chlorobium luteolum (strain DSM 273 / BCRC 81028 / 2530) (Pelodictyon luteolum): miaB, tRNA-2-methylthio-N(6)-dimethylallyladenosine synthase (Q3B6A6; by sequence model)
- Chlorobium phaeobacteroides (strain BS1): miaB, tRNA-2-methylthio-N(6)-dimethylallyladenosine synthase (B3ENP4; by sequence model)
- Chlorobium phaeobacteroides (strain DSM 266 / SMG 266 / 2430): miaB, tRNA-2-methylthio-N(6)-dimethylallyladenosine synthase (A1BIX2; by sequence model)
- Chlorobium phaeovibrioides (strain DSM 265 / 1930) (Prosthecochloris vibrioformis (strain DSM 265)): miaB, tRNA-2-methylthio-N(6)-dimethylallyladenosine synthase (A4SCW6; by sequence model)
- Chloroflexus aurantiacus (strain ATCC 29366 / DSM 635 / J-10-fl): miaB, tRNA-2-methylthio-N(6)-dimethylallyladenosine synthase (A9WHB1; by sequence model)
- Chloroherpeton thalassium (strain ATCC 35110 / GB-78): miaB, tRNA-2-methylthio-N(6)-dimethylallyladenosine synthase (B3QVA0; by sequence model)
- Christiangramia forsetii (strain DSM 17595 / CGMCC 1.15422 / KT0803) (Gramella forsetii): miaB, tRNA-2-methylthio-N(6)-dimethylallyladenosine synthase (A0M7D3; by sequence model)
- Chromobacterium violaceum (strain ATCC 12472 / DSM 30191 / JCM 1249 / CCUG 213 / NBRC 12614 / NCIMB 9131 / NCTC 9757 / MK): miaB, tRNA-2-methylthio-N(6)-dimethylallyladenosine synthase (Q7NQI8; by sequence model)
- Chromohalobacter israelensis (strain ATCC BAA-138 / DSM 3043 / CIP 106854 / NCIMB 13768 / 1H11) (Chromohalobacter salexigens): miaB, tRNA-2-methylthio-N(6)-dimethylallyladenosine synthase (Q1QV24; by sequence model)
- Citrifermentans bemidjiense (strain ATCC BAA-1014 / DSM 16622 / JCM 12645 / Bem) (Geobacter bemidjiensis): miaB, tRNA-2-methylthio-N(6)-dimethylallyladenosine synthase (B5EE49; by sequence model)
- Citrobacter koseri (strain ATCC BAA-895 / CDC 4225-83 / SGSC4696): miaB, tRNA-2-methylthio-N(6)-dimethylallyladenosine synthase (A8AJE9; by sequence model)
- Clavibacter michiganensis subsp. michiganensis (strain NCPPB 382): miaB, tRNA-2-methylthio-N(6)-dimethylallyladenosine synthase (A5CSL5; by sequence model)
- Clavibacter sepedonicus (Clavibacter michiganensis subsp. sepedonicus): miaB, tRNA-2-methylthio-N(6)-dimethylallyladenosine synthase (B0RGZ1; by sequence model)
- Clostridioides difficile (strain 630) (Peptoclostridium difficile): miaB, tRNA-2-methylthio-N(6)-dimethylallyladenosine synthase (Q187U6; by sequence model)
- Clostridium acetobutylicum (strain ATCC 824 / DSM 792 / JCM 1419 / IAM 19013 / LMG 5710 / NBRC 13948 / NRRL B-527 / VKM B-1787 / 2291 / W): miaB, tRNA-2-methylthio-N(6)-dimethylallyladenosine synthase (Q97I18; by sequence model)
- Clostridium beijerinckii (strain ATCC 51743 / NCIMB 8052) (Clostridium acetobutylicum): miaB, tRNA-2-methylthio-N(6)-dimethylallyladenosine synthase (A6LWI1; by sequence model)
- Clostridium botulinum (strain ATCC 19397 / Type A): miaB, tRNA-2-methylthio-N(6)-dimethylallyladenosine synthase (A7FUL1; by sequence model)
- Clostridium botulinum (strain Alaska E43 / Type E3): miaB, tRNA-2-methylthio-N(6)-dimethylallyladenosine synthase (B2V276; by sequence model)
- Clostridium botulinum (strain Eklund 17B / Type B): miaB, tRNA-2-methylthio-N(6)-dimethylallyladenosine synthase (B2TIA8; by sequence model)
- Clostridium botulinum (strain Hall / ATCC 3502 / NCTC 13319 / Type A): miaB, tRNA-2-methylthio-N(6)-dimethylallyladenosine synthase (A5I2S3; by sequence model)
- Clostridium botulinum (strain Langeland / NCTC 10281 / Type F): miaB, tRNA-2-methylthio-N(6)-dimethylallyladenosine synthase (A7GE46; by sequence model)
- Clostridium botulinum (strain Loch Maree / Type A3): miaB, tRNA-2-methylthio-N(6)-dimethylallyladenosine synthase (B1KSA4; by sequence model)
- Clostridium botulinum (strain Okra / Type B1): miaB, tRNA-2-methylthio-N(6)-dimethylallyladenosine synthase (B1IM69; by sequence model)
- Clostridium novyi (strain NT): miaB, tRNA-2-methylthio-N(6)-dimethylallyladenosine synthase (A0Q0M5; by sequence model)
- Clostridium perfringens (strain 13 / Type A): miaB, tRNA-2-methylthio-N(6)-dimethylallyladenosine synthase (Q8XLE9; by sequence model)
- Clostridium perfringens (strain ATCC 13124 / DSM 756 / JCM 1290 / NCIMB 6125 / NCTC 8237 / Type A): miaB, tRNA-2-methylthio-N(6)-dimethylallyladenosine synthase (Q0TRE5; by sequence model)
- Clostridium perfringens (strain SM101 / Type A): miaB, tRNA-2-methylthio-N(6)-dimethylallyladenosine synthase (Q0STS9; by sequence model)
- Clostridium tetani (strain Massachusetts / E88): miaB, tRNA-2-methylthio-N(6)-dimethylallyladenosine synthase (Q895H1; by sequence model)
- Colwellia psychrerythraea (strain 34H / ATCC BAA-681) (Vibrio psychroerythus): miaB, tRNA-2-methylthio-N(6)-dimethylallyladenosine synthase (Q47Y80; by sequence model)
- Coprothermobacter proteolyticus (strain ATCC 35245 / DSM 5265 / OCM 4 / BT): miaB, tRNA-2-methylthio-N(6)-dimethylallyladenosine synthase (B5Y8R7; by sequence model)
- Corynebacterium diphtheriae (strain ATCC 700971 / NCTC 13129 / Biotype gravis): miaB, tRNA-2-methylthio-N(6)-dimethylallyladenosine synthase (Q6NGR0; by sequence model)
- Corynebacterium efficiens (strain DSM 44549 / YS-314 / AJ 12310 / JCM 11189 / NBRC 100395): miaB, tRNA-2-methylthio-N(6)-dimethylallyladenosine synthase (Q8FPD5; by sequence model)
- Corynebacterium glutamicum (strain ATCC 13032 / DSM 20300 / JCM 1318 / BCRC 11384 / CCUG 27702 / LMG 3730 / NBRC 12168 / NCIMB 10025 / NRRL B-2784 / 534): miaB, tRNA-2-methylthio-N(6)-dimethylallyladenosine synthase (Q8NP67; by sequence model)
- Corynebacterium glutamicum (strain R): miaB, tRNA-2-methylthio-N(6)-dimethylallyladenosine synthase (A4QEV7; by sequence model)
- Corynebacterium jeikeium (strain K411): miaB, tRNA-2-methylthio-N(6)-dimethylallyladenosine synthase (Q4JV79; by sequence model)
- Corynebacterium urealyticum (strain ATCC 43042 / DSM 7109): miaB, tRNA-2-methylthio-N(6)-dimethylallyladenosine synthase (B1VDD8; by sequence model)
- Coxiella burnetii (strain CbuG_Q212) (Coxiella burnetii (strain Q212)): miaB, tRNA-2-methylthio-N(6)-dimethylallyladenosine synthase (B6J1A4; by sequence model)
- Coxiella burnetii (strain CbuK_Q154) (Coxiella burnetii (strain Q154)): miaB, tRNA-2-methylthio-N(6)-dimethylallyladenosine synthase (B6J853; by sequence model)
- Coxiella burnetii (strain Dugway 5J108-111): miaB, tRNA-2-methylthio-N(6)-dimethylallyladenosine synthase (A9KCP2; by sequence model)
- Coxiella burnetii (strain RSA 331 / Henzerling II): miaB, tRNA-2-methylthio-N(6)-dimethylallyladenosine synthase (A9NC58; by sequence model)
- Coxiella burnetii (strain RSA 493 / Nine Mile phase I): miaB, tRNA-2-methylthio-N(6)-dimethylallyladenosine synthase (Q83DX3; by sequence model)
- Crocosphaera subtropica (strain ATCC 51142 / BH68) (Cyanothece sp. (strain ATCC 51142)): miaB, tRNA-2-methylthio-N(6)-dimethylallyladenosine synthase (B1WU96; by sequence model)
- Cronobacter sakazakii (strain ATCC BAA-894) (Enterobacter sakazakii): miaB, tRNA-2-methylthio-N(6)-dimethylallyladenosine synthase (A7MQS5; by sequence model)
- Cupriavidus metallidurans (strain ATCC 43123 / DSM 2839 / NBRC 102507 / CH34) (Ralstonia metallidurans): miaB, tRNA-2-methylthio-N(6)-dimethylallyladenosine synthase (Q1LR87; by sequence model)
- Cupriavidus necator (strain ATCC 17699 / DSM 428 / KCTC 22496 / NCIMB 10442 / H16 / Stanier 337) (Ralstonia eutropha): miaB, tRNA-2-methylthio-N(6)-dimethylallyladenosine synthase (Q0KE93; by sequence model)
- Cupriavidus pinatubonensis (strain JMP 134 / LMG 1197) (Cupriavidus necator (strain JMP 134)): miaB, tRNA-2-methylthio-N(6)-dimethylallyladenosine synthase (Q475N7; by sequence model)
- Cupriavidus taiwanensis (strain DSM 17343 / BCRC 17206 / CCUG 44338 / CIP 107171 / LMG 19424 / R1) (Ralstonia taiwanensis (strain LMG 19424)): miaB, tRNA-2-methylthio-N(6)-dimethylallyladenosine synthase (B2AHA4; by sequence model)
- Cutibacterium acnes (strain DSM 16379 / KPA171202) (Propionibacterium acnes): miaB, tRNA-2-methylthio-N(6)-dimethylallyladenosine synthase (Q6A8Z7; by sequence model)
- Cytophaga hutchinsonii (strain ATCC 33406 / DSM 1761 / CIP 103989 / NBRC 15051 / NCIMB 9469 / D465): miaB, tRNA-2-methylthio-N(6)-dimethylallyladenosine synthase (Q11U26; by sequence model)
- Dechloromonas aromatica (strain RCB): miaB, tRNA-2-methylthio-N(6)-dimethylallyladenosine synthase (Q47A75; by sequence model)
- Dehalococcoides mccartyi (strain ATCC BAA-2100 / JCM 16839 / KCTC 5957 / BAV1): miaB, tRNA-2-methylthio-N(6)-dimethylallyladenosine synthase (A5FPV2; by sequence model)
- Dehalococcoides mccartyi (strain ATCC BAA-2266 / KCTC 15142 / 195) (Dehalococcoides ethenogenes (strain 195)): miaB, tRNA-2-methylthio-N(6)-dimethylallyladenosine synthase (Q3Z6Q4; by sequence model)
- Dehalococcoides mccartyi (strain CBDB1): miaB, tRNA-2-methylthio-N(6)-dimethylallyladenosine synthase (Q3ZYS0; by sequence model)
- Deinococcus geothermalis (strain DSM 11300 / CIP 105573 / AG-3a): miaB, tRNA-2-methylthio-N(6)-dimethylallyladenosine synthase (Q1IYM0; by sequence model)
- Deinococcus radiodurans (strain ATCC 13939 / DSM 20539 / JCM 16871 / CCUG 27074 / LMG 4051 / NBRC 15346 / NCIMB 9279 / VKM B-1422 / R1): miaB, tRNA-2-methylthio-N(6)-dimethylallyladenosine synthase (Q9RV79; by sequence model)
- Delftia acidovorans (strain DSM 14801 / SPH-1): miaB, tRNA-2-methylthio-N(6)-dimethylallyladenosine synthase (A9BUQ1; by sequence model)
- Desulfitobacterium hafniense (strain Y51): miaB, tRNA-2-methylthio-N(6)-dimethylallyladenosine synthase (Q24X58; by sequence model)
- Desulforamulus reducens (strain ATCC BAA-1160 / DSM 100696 / MI-1) (Desulfotomaculum reducens): miaB, tRNA-2-methylthio-N(6)-dimethylallyladenosine synthase (A4J5Q8; by sequence model)
- Desulforudis audaxviator (strain MP104C): miaB, tRNA-2-methylthio-N(6)-dimethylallyladenosine synthase (B1I241; by sequence model)
- Desulfosudis oleivorans (strain DSM 6200 / JCM 39069 / Hxd3) (Desulfococcus oleovorans): miaB, tRNA-2-methylthio-N(6)-dimethylallyladenosine synthase (A8ZVH2; by sequence model)
